Pathway figure: Anti-aging effect of low molecular weight recombinant humanized collagen on photo-aging by activating adherence junction signaling pathways
Paper: Anti-aging effect of low molecular weight recombinant humanized collagen on photo-aging by activating adherence junction signaling pathways. Kan Tao, et al. PLoS One. 2025;20(8). PMC12396721, F7
Text mining of the figure suggests these Homo sapiens genes: TGFBR1, SMAD2, SMAD4, CDH1
Text mining of the figure suggests these Mus musculus genes: Tgfbr1, Smad2, Smad4, Cdh1, Tgfb2

Caption: (A) The schematic diagram of adherence junction signaling pathway. Painted by Adobe Illustrator 2023. (B) Bubble map of genes in TGF-β signaling pathway. Fold Change indicates the gene expression multiple relative to the control group, p-value indicates the significance of genes
